MNXR152379: R04134

Reaction: (2Z,4Z)-2-hydroxyhepta-2,4-diene-1,7-dioate = (4Z)-2-oxohept-4-enedioate
Mass and charge balanced.
Compounds:
- (2Z,4Z)-2-hydroxyhepta-2,4-diene-1,7-dioate (MNXM727975; chebi:87504), C7H6O5, charge -2, SMILES O=C([O-])C/C=C\C=C(/O)C(=O)[O-]
- (4Z)-2-oxohept-4-enedioate (MNXM727976; chebi:87507), C7H6O5, charge -2, SMILES O=C([O-])C/C=C\CC(=O)C(=O)[O-]
EC numbers: 5.3.2.M1; 5.3.3.-

The same reaction in each source database:
- MetaCyc RXN1K-87: (2Z,4Z)-2-hydroxyhepta-2,4-dienedioate => (4Z)-2-oxohept-4-enedioate
- Rhea 38035: (2Z,4Z)-2-hydroxyhepta-2,4-diene-1,7-dioate = (4Z)-2-oxohept-4-enedioate
- ModelSEED rxn02885 (R04134; 2-hydroxyhepta-2,4-diene-1,7-dioate isomerase): 2-Oxohept-3-enedioate = 2-Hydroxyhepta-2,4-dienedioate
